Porphyrin metabolism in Haemonchus contortus
Subsystem of Haecon_GEMv05, a genome-scale metabolic model of Haemonchus contortus. It holds 16 reactions and 7 genes.

reaction | equation | compartment | EC | gene rule | PMID
MAR04657 | 2-amino-3-oxoadipate + H+ -> 5-aminolevulinate + CO2 | mitochondria | 2.3.1.37 | V3C99_009637 or V3C99_009645 | 7592562
Cytochrome c apocytochrome-c-lyase | apocytochrome-C + heme -> cytochrome-C | mitochondria | 4.4.1.17 | V3C99_010484 | -
MAR04768 | 6 H+ + uroporphyrin III <-> uroporphyrinogen III | cytosol | - | - | 11281297
MAR04769 | 6 H+ + uroporphyrin I <-> uroporphyrinogen III | cytosol | - | - | 11281297
MAR04770 | coproporphyrin III + 6 H+ <-> coproporphyrinogen III | cytosol | - | - | 11281297
Coproporphyrinogen:oxygen oxidoreductase(decarboxylating) | coproporphyrinogen III + 2 H+ + O2 -> 2 CO2 + 2 H2O + protoporphyrinogen IX | cytosol | 1.3.3.3 | ENSG00000080819 | 11248690, 16176984, 16239244
Protoporphyrinogen Oxidase (Aerobic) | 1.5 O2 + protoporphyrinogen IX -> 3 H2O + protoporphyrin | cytosol | - | - | 21749716
Ferrochelatase, Cytosol | Fe2+ + protoporphyrin -> 2 H+ + heme | cytosol | - | - | 21749716
MAR09717 | globin + heme -> hemoglobin | cytosol | - | - | -
MAR20091 | farnesyl-PP + H2O + heme -> PPi + Fe(II)-heme o | cytosol | 2.5.1.-, 2.5.1.141 | V3C99_012881 | -
MAR04771 | H2O + uroporphyrinogen I <-> hydroxymethylbilane | cytosol | - | - | -
MAR04773 | coproporphyrin I + 6 H+ <-> coproporphyrinogen I | cytosol | - | - | 11281297
MAR20090 | H2O + heme + farnesyl-PP -> PPi + Fe(II)-heme o | mitochondria | 2.5.1.-, 2.5.1.141 | V3C99_012881 | -
MAR20092 | H2O + farnesyl-PP + heme -> PPi + Fe(II)-heme o | nucleus | 2.5.1.-, 2.5.1.141 | V3C99_012881 | -
Fe(II):oxygen oxidoreductase | 4 Fe2+ + 4 H+ + O2 -> 4 Fe3+ + 2 H2O | extracellular | 1.16.3.1 | V3C99_006284 | 16405854, 2154449, 9162052, 9722559
MAR06395 | ascorbate + 2 Fe3+ -> dehydroascorbic acid + 2 Fe2+ + 2 H+ | extracellular | 1.-.-.- | V3C99_003056 | -

Genes: V3C99_006284, V3C99_009637, V3C99_009645, V3C99_010484, V3C99_003056, V3C99_012881, ENSG00000080819